Organism: Burkholderia mallei (strain ATCC 23344)

Sub-pathway: protoheme from protoporphyrin-IX
Step 1 of 1: Ferrochelatase, gene hemH (BMA2330), UniProt Q62HD1, EC 4.98.1.1
  heme b + 2 H(+) = protoporphyrin IX + Fe(2+) [RHEA:22584]
  Location: Cytoplasm
  Evidence for the pathway: by sequence model

Pathway: protoheme biosynthesis (porphyrin-containing compound metabolism) in Burkholderia mallei (strain ATCC 23344).
